MIBiG BGC0000160: terreic acid

Organism: Aspergillus terreus NIH2624 (NCBI taxon 341663)
Biosynthetic class: PKS
Locus: CH476602.1, positions 89034-116126
Annotation: completeness unknown, quality questionable.

Compounds
terreic acid: C7H6O4, 154.0266 Da; SMILES [H][C@]12O[C@@]1([H])C(=O)C(O)=C(C)C2=O; bioactivity: antibacterial at 75.0 mg/mL, inhibitor at 10.0 micromolar, cytotoxic at 6.25 µg/mL; database ids npatlas:NPA0714, pubchem:91437

Genes, in cluster order
ATEG_06272 (EAU32816.1; 442 aa, - strand): conserved hypothetical protein. predicted role: other
ATEG_06273 (EAU32817.1; 476 aa, + strand): conserved hypothetical protein. predicted role: transport
ATEG_06274 (EAU32818.1; 596 aa, + strand): predicted protein. predicted role: biosynthetic, additional; domains DAO
ATEG_06275 (EAU32819.1; 1803 aa, - strand): 6-methylsalicylic acid synthase. predicted role: biosynthetic; domain order PKS_KS(Iterative-KS) - PKS_AT - PKS_DH - PKS_KR - ACP
ATEG_06276 (EAU32820.1; 350 aa, + strand): predicted protein
ATEG_06277 (EAU32821.1; 467 aa, + strand): predicted protein. predicted role: biosynthetic, additional; domains p450
ATEG_06278 (EAU32822.1; 663 aa, - strand): predicted protein
ATEG_06279 (EAU32823.1; 500 aa, - strand): predicted protein
ATEG_06280 (EAU32824.1; 129 aa, + strand): predicted protein. predicted role: biosynthetic, additional; domains p450

References: PMID 25265334, PMID 29391515, PMID 9003280, doi:10.1177/1087057115625308, doi:10.1073/pnas.96.5.2227, doi:10.1038/s41598-018-20514-x